A KEGG ortholog group

## Functional classification
  KEGG Orthology (KO) > Not Included in Pathway or Brite > Unclassified: signaling and cellular processes > Signaling proteins

The ortholog described above: germinal center-associated signaling and motility protein
KEGG ortholog K28198
Symbol: GCSAM, HGAL

## Genes in model organisms
  Homo sapiens (human): GCSAM
  Mus musculus (house mouse): Gcsam
  Rattus norvegicus (rat): Gcsam

## References
  Lu X et al. HGAL, a lymphoma prognostic biomarker, interacts with the cytoskeleton and mediates the effects of IL-6 on cell migration. Blood 110:4268-77 (2007) doi:10.1182/blood-2007-04-087775
  Lossos IS et al. HGAL is a novel interleukin-4-inducible gene that strongly predicts survival in diffuse large B-cell lymphoma. Blood 101:433-40 (2003) doi:10.1182/blood-2002-06-1931
